References for The C-terminal Tail-Anchored Membrane Protein Biogenesis/ Insertion Complex (TAMP-B) Family (TC 3.A.21)
============================================================

Asseck, L.Y., D.G. Mehlhorn, J.R. Monroy, M.M. Ricardi, H. Breuninger, N. Wallmeroth, K.W. Berendzen, M. Nowrousian, S. Xing, B. Schwappach, M. Bayer, and C. Grefen. (2021). Endoplasmic reticulum membrane receptors of the GET pathway are conserved throughout eukaryotes. Proc. Natl. Acad. Sci. USA 118:.
Borgese, N., S. Brambillasca, and S. Colombo. (2007). How tails guide tail-anchored proteins to their destinations. Curr. Opin. Cell Biol. 19: 368-375.
Bozkurt, G., G. Stjepanovic, F. Vilardi, S. Amlacher, K. Wild, G. Bange, V. Favaloro, K. Rippe, E. Hurt, B. Dobberstein, and I. Sinning. (2009). Structural insights into tail-anchored protein binding and membrane insertion by Get3. Proc. Natl. Acad. Sci. USA 106: 21131-21136.
Brito, G.C., W. Schormann, S.K. Gidda, R.T. Mullen, and D.W. Andrews. (2019). Genome-wide analysis of Homo sapiens, Arabidopsis thaliana, and Saccharomyces cerevisiae reveals novel attributes of tail-anchored membrane proteins. BMC Genomics 20: 835.
Castillo, R. and M.H. Saier. (2010). Functional Promiscuity of Homologues of the Bacterial ArsA ATPases. Int J Microbiol 2010: 187373.
Cross, B.C., I. Sinning, J. Luirink, and S. High. (2009). Delivering proteins for export from the cytosol. Nat Rev Mol. Cell Biol. 10: 255-264.
Culver, J.A. and M. Mariappan. (2021). Deubiquitinases USP20/33 promote the biogenesis of tail-anchored membrane proteins. J. Cell Biol. 220:.
Denic, V. (2012). A portrait of the GET pathway as a surprisingly complicated young man. Trends. Biochem. Sci. 37: 411-417.
Farkas, &.#.1.9.3.;. and K.E. Bohnsack. (2021). Capture and delivery of tail-anchored proteins to the endoplasmic reticulum. J. Cell Biol. 220:.
Figueiredo Costa, B., P. Cassella, S.F. Colombo, and N. Borgese. (2018). Discrimination between the endoplasmic reticulum and mitochondria by spontaneously inserting tail-anchored proteins. Traffic 19: 182-197.
Fry, M.Y., S.M. Saladi, A. Cunha, and W.M. Clemons, Jr. (2021). Sequence-based features that are determinant for tail-anchored membrane protein sorting in eukaryotes. Traffic 22: 306-318.
Gristick, H.B., M.E. Rome, J.W. Chartron, M. Rao, S. Hess, S.O. Shan, and W.M. Clemons, Jr. (2015). Mechanism of Assembly of a Substrate Transfer Complex during Tail-anchored Protein Targeting. J. Biol. Chem. 290: 30006-30017.
Groves, N.R., J.F. McKenna, D.E. Evans, K. Graumann, and I. Meier. (2019). A nuclear localization signal targets tail-anchored membrane proteins to the inner nuclear envelope in plants. J Cell Sci 132:.
Heo, P., J.A. Culver, J. Miao, F. Pincet, and M. Mariappan. (2023). The Get1/2 insertase forms a channel to mediate the insertion of tail-anchored proteins into the ER. Cell Rep 42: 111921.
Kubota, K., A. Yamagata, Y. Sato, S. Goto-Ito, and S. Fukai. (2012). Get1 stabilizes an open dimer conformation of get3 ATPase by binding two distinct interfaces. J. Mol. Biol. 422: 366-375.
Leznicki, P. and S. High. (2020). SGTA associates with nascent membrane protein precursors. EMBO Rep e48835. [Epub: Ahead of Print]
Lin, K.F., M.Y. Fry, S.M. Saladi, and W.M. Clemons, Jr. (2021). Molecular basis of tail-anchored integral membrane protein recognition by the cochaperone Sgt2. J. Biol. Chem. 100441. [Epub: Ahead of Print]
Mateja, A. and R.J. Keenan. (2018). A structural perspective on tail-anchored protein biogenesis by the GET pathway. Curr. Opin. Struct. Biol. 51: 195-202.
Mateja, A., A. Szlachcic, M.E. Downing, M. Dobosz, M. Mariappan, R.S. Hegde, and R.J. Keenan. (2009). The structural basis of tail-anchored membrane protein recognition by Get3. Nature 461: 361-366.
Mateja, A., M. Paduch, H.Y. Chang, A. Szydlowska, A.A. Kossiakoff, R.S. Hegde, and R.J. Keenan. (2015). Protein targeting. Structure of the Get3 targeting factor in complex with its membrane protein cargo. Science 347: 1152-1155.
McDowell, M.A., M. Heimes, F. Fiorentino, S. Mehmood, &.#.1.9.3.;. Farkas, J. Coy-Vergara, D. Wu, J.R. Bolla, V. Schmid, R. Heinze, K. Wild, D. Flemming, S. Pfeffer, B. Schwappach, C.V. Robinson, and I. Sinning. (2020). Structural Basis of Tail-Anchored Membrane Protein Biogenesis by the GET Insertase Complex. Mol. Cell 80: 72-86.e7.
Mehlhorn, D.G., L.Y. Asseck, and C. Grefen. (2021). Looking for a safe haven: tail-anchored proteins and their membrane insertion pathways. Plant Physiol. 187: 1916-1928.
Meineke, B., G. Engl, C. Kemper, A. Vasiljev-Neumeyer, H. Paulitschke, and D. Rapaport. (2008). The outer membrane form of the mitochondrial protein Mcr1 follows a TOM-independent membrane insertion pathway. FEBS Lett. 582: 855-860.
Metz, J., A. Wächter, B. Schmidt, J.M. Bujnicki, and B. Schwappach. (2006). The yeast Arr4p ATPase binds the chloride transporter Gef1p when copper is available in the cytosol. J. Biol. Chem. 281: 410-417.
Oleinik, N., O. Albayram, M.F. Kassir, F.C. Atilgan, C. Walton, E. Karakaya, J. Kurtz, A. Alekseyenko, H. Alsudani, M. Sheridan, Z.M. Szulc, and B. Ogretmen. (2023). Alterations of lipid-mediated mitophagy result in aging-dependent sensorimotor defects. Aging Cell e13954. [Epub: Ahead of Print]
Onishi, M., S. Nagumo, S. Iwashita, and K. Okamoto. (2018). The ER membrane insertase Get1/2 is required for efficient mitophagy in yeast. Biochem. Biophys. Res. Commun. 503: 14-20.
Padgett, L.R., G. Arrizabalaga, and W.J. Sullivan, Jr. (2016). Targeting of tail-anchored membrane proteins to subcellular organelles in Toxoplasma gondii. Traffic. [Epub: Ahead of Print]
Peschke, M., M. Le Goff, G.M. Koningstein, A. Karyolaimos, J.W. de Gier, P. van Ulsen, and J. Luirink. (2018). SRP, FtsY, DnaK and YidC Are Required for the Biogenesis of the E. coli Tail-Anchored Membrane Proteins DjlC and Flk. J. Mol. Biol. 430: 389-403.
Schuldiner, M., J. Metz, V. Schmid, V. Denic, M. Rakwalska, H.D. Schmitt, B. Schwappach, and J.S. Weissman. (2008). The GET complex mediates insertion of tail-anchored proteins into the ER membrane. Cell 134: 634-645.
Schuldiner, M., S.R. Collins, N.J. Thompson, V. Denic, A. Bhamidipati, T. Punna, J. Ihmels, B. Andrews, C. Boone, J.F. Greenblatt, J.S. Weissman, and N.J. Krogan. (2005). Exploration of the function and organization of the yeast early secretory pathway through an epistatic miniarray profile. Cell 123: 507-519.
Shan, S.O. (2019). Guiding Tail-anchored Membrane Proteins to the ER In a Chaperone Cascade. J. Biol. Chem. [Epub: Ahead of Print]
Shen, J., C.M. Hsu, B.K. Kang, B.P. Rosen, and H. Bhattacharjee. (2003). The Saccharomyces cerevisiae Arr4p is involved in metal and heat tolerance. Biometals 16: 369-378.
Simon, A.C., P.J. Simpson, R.M. Goldstone, E.M. Krysztofinska, J.W. Murray, S. High, and R.L. Isaacson. (2013). Structure of the Sgt2/Get5 complex provides insights into GET-mediated targeting of tail-anchored membrane proteins. Proc. Natl. Acad. Sci. USA 110: 1327-1332.
Stefer, S., S. Reitz, F. Wang, K. Wild, Y.Y. Pang, D. Schwarz, J. Bomke, C. Hein, F. Löhr, F. Bernhard, V. Denic, V. Dötsch, and I. Sinning. (2011). Structural basis for tail-anchored membrane protein biogenesis by the Get3-receptor complex. Science 333: 758-762.
Sun, S. and M. Mariappan. (2020). C-terminal tail length guides insertion and assembly of membrane proteins. J. Biol. Chem. 295: 15498-15510.
Teresinski, H.J., S.K. Gidda, T.N.D. Nguyen, N.J. Marty Howard, B.K. Porter, N. Grimberg, M.D. Smith, D.W. Andrews, J.M. Dyer, and R.T. Mullen. (2018). An RK/ST C-terminal Motif is Required for Targeting of OEP7.2 and a Subset of Other Arabidopsis Tail-Anchored Proteins to the Plastid Outer Envelope Membrane. Plant Cell Physiol. [Epub: Ahead of Print]
Vilardi, F., H. Lorenz, and B. Dobberstein. (2011). WRB is the receptor for TRC40/Asna1-mediated insertion of tail-anchored proteins into the ER membrane. J Cell Sci 124: 1301-1307.
Vitali, D.G., M. Sinzel, E.P. Bulthuis, A. Kolb, S. Zabel, D.G. Mehlhorn, B. Figueiredo Costa, &.#.1.9.3.;. Farkas, A. Clancy, M. Schuldiner, C. Grefen, B. Schwappach, N. Borgese, and D. Rapaport. (2018). The GET pathway can increase the risk of mitochondrial outer membrane proteins to be mistargeted to the ER. J Cell Sci 131:.
Wang, F., C. Chan, N.R. Weir, and V. Denic. (2014). The Get1/2 transmembrane complex is an endoplasmic-reticulum membrane protein insertase. Nature 512: 441-444.
Xu, Y., J. Shen, and Z. Ran. (2020). Emerging views of mitophagy in immunity and autoimmune diseases. Autophagy 16: 3-17.